A KEGG ortholog group

[Reactions catalysed]
N,N-Dimethylformamide + H2O <=> Dimethylamine + Formate (R02509)

[Pathways]
Glyoxylate and dicarboxylate metabolism (map00630)
Metabolic pathways (map01100)

[Functional classification]
Enzymes > 3. Hydrolases > 3.5  Acting on carbon-nitrogen bonds, other than peptide bonds > 3.5.1  In linear amides > 3.5.1.56  N,N-dimethylformamidase

This ortholog is N,N-dimethylformamidase small subunit.
KEGG ortholog K25305
Symbol: dmfA1
EC: 3.5.1.56

[Cross-references]
GO: 0050116

[References]
Hasegawa Y et al. Cloning and expression of the N,N-dimethylformamidase gene from Alcaligenes sp. strain KUFA-1. Biosci Biotechnol Biochem 63:2091-6 (1999) doi:10.1271/bbb.63.2091
